Candidate Homo sapiens genes, from OCR of the figure and alias matching: CXCL8, FOXO1, CD44, CDH1, IL6, STAT3

Caption: The proposed pathways of major signals induced by DS−1 in U−2 OS cells include inhibiting the EMT pathway, enhancing cell adhesion by CD44 actin protrusions, inhibiting the cell cycle, and inducing cell apoptosis by means of the IL-6-STAT3 signaling pathway and CXCL8-PI3K/AKT-FOXO1 signaling pathway.
Paper: Dihydrotanshinone I Enhances Cell Adhesion and Inhibits Cell Migration in Osteosarcoma U−2 OS Cells through CD44 and Chemokine Signaling. Lanyan Fan, et al. Molecules. 2022 Jun;27(12):3714. PMC9231138, F11
Pathway figure: Dihydrotanshinone I Enhances Cell Adhesion and Inhibits Cell Migration in Osteosarcoma U−2 OS Cells through CD44 and Chemokine Signaling
